# Multivesicular body membrane
Organism: Homo sapiens
Source: UniProt location, location

Members (13):
ABCA3, ABCB6, ATP13A2, CD300LG, GIMAP5, HGS, LAPTM4B, NDFIP2, NSG1, NSG2, SLC9A8, SORL1, TMEM9